MNXR206498: reaction in the MetaNetX namespace

Reaction: Fostamatinib (USAN) (MNXM53848) [side 1] = Fostamatinib (USAN) (MNXM53848) [side 2]
Mass and charge balanced. Transport between compartments.
Compounds:
- Fostamatinib (USAN) (MNXM53848; keggD:D09347), C23H26FN6O9P, charge 0, SMILES COC1=CC(NC2=NC=C(F)C(NC3=NC4=C(C=C3)OC(C)(C)C(=O)N4COP(=O)(O)O)=N2)=CC(OC)=C1OC

The same reaction in each source database:
- VMH R788tex: R788 (Fostamatinib) [extracellular] => R788 (Fostamatinib) [periplasm]
